Kinetic measurements of one enzymatic reaction
Homo sapiens: glucuronosyltransferase (EC 2.4.1.17). Source: 4-hydroxyretinoic acid, a novel substrate for human liver microsomal UDP-glucuronosyltransferase(s) and recombinant UGT2B7 (PMID 10702251).
  forward direction; tissue liver; pH 7.5, 37 °C; Km(4-Hydroxyretinoic acid) 0.000273 ± 1.7e-05 M, concentration(UDPglucuronate) 0.004 M, Vmax/Km(4-Hydroxyretinoic acid) 0.0001333 l g^-1 s^-1, Vmax 3.627e-08 ± 1.617e-09 mol s^-1 g^-1, concentration(4-Hydroxyretinoic acid) 1e-06 to 0.0002 M
Homo sapiens: glucuronosyltransferase (EC 2.4.1.17), UGT2B7 (P16662). Source: 4-hydroxyretinoic acid, a novel substrate for human liver microsomal UDP-glucuronosyltransferase(s) and recombinant UGT2B7 (PMID 10702251).
  forward direction; tissue liver; recombinant; pH 7.5, 37 °C; Km(4-Hydroxyretinoic acid) 0.000221 ± 5.4e-05 M, Vmax 2.848e-08 ± 5.333e-09 mol s^-1 g^-1, concentration(UDPglucuronate) 0.004 M, Vmax/Km(4-Hydroxyretinoic acid) 0.0001333 l g^-1 s^-1, concentration(4-Hydroxyretinoic acid) 1e-06 to 0.0002 M

Reaction: UDPglucuronate + 4-Hydroxyretinoic acid <-> UDP + 4-Hydroxy-all-trans-retinoyl-4-O-beta-glucuronide (SABIO-RK)